Pathway figure: Hypothetical mechanism linking postoperative oxidative stress, BRCA1 deficiency, and PI3K/Akt signaling pathway in ovarian carcinogenesis
Paper: A case of early-onset ovarian cancer following bariatric surgery: Highlighting the need for caution in genetically predisposed obese patients. Kyoyoung Park, et al. Turk J Surg. 2026 Mar;42(1). PMC12964088, F5
Text mining of the figure suggests these Homo sapiens genes: PTEN, ATM, BRCA1, BRCA2, EMSY, RAD51

Caption: Hypothetical mechanism linking postoperative oxidative stress, BRCA1 deficiency, and PI3K/Akt signaling pathway in ovarian carcinogenesis.This schematic was created by the authors using BioRender.com and constitutes an original conceptual illustration synthesizing previously published literature.Hypothesis: ROS, BRCA1 mutation, and PI3K/Akt1 pathway interactions.ROS directly activates PI3K, which in turn activates AKT. Activated AKT promotes cell survival by inhibiting pro-apoptotic factors and further sustains proliferation through the mTOR pathway. Additionally, ROS can induce double-strand DNA breaks. DNA damage activates ATM, initiating homologous recombination (HR) repair through the BRCA1-BRCA2/RAD51 pathway. HR deficiency caused by BRCA mutations forces tumor cells to rely on alternative error-prone repair mechanisms such as non-homologous end joining (NHEJ), leading to genomic instability and carcinogenesis.OSE: Ovarian surface epithelium, GPCR: G protein-coupled receptor, RTK: Receptor tyrosine kinase, ROS: Reactive oxygen species, PIP2: Phosphatidylinositol-4,5-bisphosphate, PIP3: Phosphatidylinositol-3,4,5-trisphosphate, PTEN: Phosphatase and tensin homolog, AKT: Protein kinase B, mTORC: Mammalian target of rapamycin complex, DSB: Double-strand break, ATM: Ataxia telangiectasia mutated, BRCA: Breast cancer gene, RAD: Radiation-sensitive protein, EMSY: BRCA2-associated protein, HR: Homologous recombination, NHEJ: Non-homologous end joining
